TRNA modification in Burkholderia mallei (strain SAVP1)

Class: tRNA modification

Member: tRNA-cytidine(32) 2-sulfurtransferase, gene ttcA (BMASAVP1_A3054), UniProt A1V7Z5, EC 2.8.1.-
  cytidine(32) in tRNA + S-sulfanyl-L-cysteinyl-[cysteine desulfurase] + AH2 + ATP => 2-thiocytidine(32) in tRNA + L-cysteinyl-[cysteine desulfurase] + A + AMP + diphosphate + H(+) [RHEA:57048]
  Cofactors: Mg(2+), [4Fe-4S] cluster
  Location: Cytoplasm
  Evidence for the pathway: by sequence model
